Caption: Comparison of homothallic mating in S. cerevisiae, C. albicans, and C. neoformans. (A) In S. cerevisiae, mating-type switching allows for the formation of cells of the opposite mating type in MATa or α cells. Cells of the opposite mating types then undergo mating. (B) In C. albicans, environmental stresses overwhelm the heat shock protein 90 (Hsp90)-mediated stress-response pathway and activate the master regulator of a-type mating, MTLa2, and the pheromone precursor-encoding gene, MFα. The activation of both a- and α-pheromone-response pathways in a cells confers the “bimater” feature to the cells and promotes homothallic mating in C. albicans. (C) In C. neoformans, the majority of natural isolates are MATα. MATα cells can mate and produce mating products in the absence of a partner of the opposite mating type
Paper: Genetic and environmental control of parasexual reproduction in the pathogenic Candida species. Chengjun Cao, et al. Microbiol Mol Biol Rev. 2025 Dec 18;89(4). PMC12713413, F7
Pathway figure: Comparison of homothallic mating in S
